tbk1 (ZFIN:ZDB-GENE-060512-359)
GO-CAM causal activity model. Organism: Danio rerio.

Annotated activities:
- tbk1 has protein binding [physical interaction: PMID 17372010]